(25R)-5beta-cholestane-3alpha,7alpha,12alpha,26-tetrol + 2 reduced [adrenodoxin] + O2 + 2 H(+) = (25R)-3alpha,7alpha,12alpha-trihydroxy-5beta-cholestan-26-al + 2 oxidized [adrenodoxin] + 2 H2O
Rhea reaction RHEA:40231

Left side:
- (25R)-5beta-cholestane-3alpha,7alpha,12alpha,26-tetrol [(25R)-5β-cholestane-3α,7α,12α,26-tetrol]: CHEBI:48939; formula C27H48O4, charge 0; SMILES C[C@@H](CO)CCC[C@@H](C)[C@H]1CC[C@H]2[C@@H]3[C@H](O)C[C@@H]4C[C@H](O)CC[C@]4(C)[C@H]3C[C@H](O)[C@]12C
- O2 [dioxygen]: CHEBI:15379; formula O2, charge 0; SMILES O=O
- 2 x reduced [adrenodoxin]: GENERIC:9998; reactive part [2Fe-2S](1+) (CHEBI:33738)
- 2 x H(+) [hydron]: CHEBI:15378; formula H, charge 1; SMILES [H+]
Right side:
- (25R)-3alpha,7alpha,12alpha-trihydroxy-5beta-cholestan-26-al [(25R)-3α,7α,12α-trihydroxy-5β-cholestan-26-al]: CHEBI:48940; formula C27H46O4, charge 0; SMILES C[C@H](CCC[C@@H](C)C=O)[C@H]1CC[C@H]2[C@@H]3[C@H](O)C[C@@H]4C[C@H](O)CC[C@]4(C)[C@H]3C[C@H](O)[C@]12C
- 2 x oxidized [adrenodoxin]: GENERIC:9999; reactive part [2Fe-2S](2+) (CHEBI:33737)
- 2 x H2O [water]: CHEBI:15377; formula H2O, charge 0; SMILES O
Reaction SMILES (left to right): [H][C@@]12C[C@H](O)CC[C@]1(C)[C@@]1([H])C[C@H](O)[C@@]3(C)[C@@]([H])(CC[C@]3([H])[C@H](C)CCC[C@@H](C)CO)[C@]1([H])[C@H](O)C2.S1[Fe]S[Fe+]1.S1[Fe]S[Fe+]1.O=O.[H+].[H+]>>[H]C(=O)[C@H](C)CCC[C@@H](C)[C@@]1([H])CC[C@@]2([H])[C@]3([H])[C@H](O)C[C@]4([H])C[C@H](O)CC[C@]4(C)[C@@]3([H])C[C@H](O)[C@@]21C.S1[Fe+]S[Fe+]1.S1[Fe+]S[Fe+]1.[H]O[H].[H]O[H]
Status: approved, chemically balanced.
Cross-references: MetaCyc CHOLESTANETETRAOL-26-DEHYDROGENASE-RXN; KEGG R03507
Comment: RHEA:40231 part of RHEA:34631

Enzymes curated in Swiss-Prot (4 proteins, 4 organisms):
- Homo sapiens (Human): CYP27A1, Sterol 26-hydroxylase, mitochondrial (Q02318; physiological direction left-to-right; experimental; PMID:11412116, PMID:1708392, PMID:7915755)
- Mus musculus (Mouse): Cyp27a1, Sterol 26-hydroxylase, mitochondrial (Q9DBG1; physiological direction left-to-right; by similarity)
- Oryctolagus cuniculus (Rabbit): CYP27A1, Sterol 26-hydroxylase, mitochondrial (P17177; physiological direction left-to-right; curator inference; PMID:2722778)
- Rattus norvegicus (Rat): Cyp27a1, Sterol 26-hydroxylase, mitochondrial (P17178; physiological direction left-to-right; by similarity)

Literature: PMID:11412116, PMID:1708392, PMID:8496170
